Pathway figure: TLR and NLR pathways
Paper: The Role of Innate Immunity Receptors in the Pathogenesis of Inflammatory Bowel Disease. Paula Peruzzi Elia, et al. Mediators Inflamm. 2015;2015:936193. PMC4364059, F2
Candidate Homo sapiens genes, from OCR of the figure and alias matching: IRAK4, NOD1, IRAK2, IRAK1, TRAF6, NOD2, ATG16L1, MYD88

Caption: TLR and NLR pathways. The TLR pathway is composed of the conserved domain toll-IL-1-resistence (TIR), which senses microbial-associated molecular pattern (MAMPs) and interacts with the myeloid differentiation primary-response protein 88 (MyD88). MyD88 drives signaling through NF-kappa B, by interacting with the IL-1R-associated kinases 1, 2, and 4 (IRAK1, 2, and 4), TNF receptor-associated factor 6 (TRAF6), TGF-β activated kinase 1 (TAK1), and the inhibitor of kappa B (IKKa, b, and y), promoting the activation of proinflammatory cytokines (left). The NLR pathway can be activated by bacterial muramyl dipeptide (MDP), interacting with the leucine-rich repeat-containing protein (LRR) present in NOD1 and NOD2 structures. Both NOD1 and NOD2 can interact with the adaptor molecule RICK (RIP2) via caspase recruitment domains (CARD-CARD) and stimulate TRAF6, which drives the activation of other elements of NF-kappa B and MAPK pathways, with the consequent production of proinflammatory cytokines (right). Additionally, NOD2 can interact with ATG16L1 and stimulate the formation of the autophagosome.
